Organism: Mycobacterium bovis (strain BCG / Tokyo 172 / ATCC 35737 / TMC 1019)

Sub-pathway: L-homocysteine from S-adenosyl-L-homocysteine
Step 1 of 1: Adenosylhomocysteinase, gene ahcY (JTY_3273), UniProt C1AH22, EC 3.13.2.1
  S-adenosyl-L-homocysteine + H2O = L-homocysteine + adenosine [RHEA:21708]
  Cofactors: NAD(+)
  Location: Cytoplasm
  Evidence for the pathway: by sequence model

Pathway: L-homocysteine biosynthesis (amino-acid biosynthesis) in Mycobacterium bovis (strain BCG / Tokyo 172 / ATCC 35737 / TMC 1019).
